# SLC25A12 protein (gene SLC25A12, UniProt A6QNM9, BMDBP02746)

Organism: Bos taurus
Type: enzyme
General function: Involved in calcium ion binding

## Associated metabolites
Calcium